Organism: Homo sapiens
Type: enzyme
EC: 3.1.3.16, 3.1.3.48
Location: Nucleus; Cytoplasm
General function: Involved in phosphatase activity
Specific function: Can dephosphorylate single and diphosphorylated synthetic MAPK peptides, with preference for the phosphotyrosine and diphosphorylated forms over phosphothreonine.
Domains: DSPc (PF00782)

Reactions
Protein tyrosine phosphate + Water = protein tyrosine + Phosphate (experimental data)
A phosphoprotein + Water = a protein + Phosphate (experimental data)

Associated metabolites
Calcium; Phosphate; Water

Gene Ontology
Cellular component: nucleus; cytoplasm; mitochondrial inner membrane
Function: map kinase tyrosine/serine/threonine phosphatase activity; protein tyrosine/serine/threonine phosphatase activity; hydrolase activity; phosphoric ester hydrolase activity; phosphatase activity; catalytic activity; phosphoprotein phosphatase activity; hydrolase activity, acting on ester bonds; protein tyrosine phosphatase activity
Molecular function: MAP kinase tyrosine/serine/threonine phosphatase activity; protein tyrosine/serine/threonine phosphatase activity; protein tyrosine phosphatase activity
Process: metabolic process; cellular metabolic process; protein amino acid dephosphorylation; dephosphorylation; phosphate metabolic process; phosphorus metabolic process

References
PMID 15489334, PMID 15772651, PMID 16959974, PMID 12408986

Protein: Dual specificity protein phosphatase 21 (gene DUSP21, UniProt Q9H596, HMDBP09430, locus Xp11.4-p11.23); also called LMW-DSP21, Low molecular weight dual specificity phosphatase 21